Molecular signature of cadmium-mediated neurodevelopmental disorders in prenatal to postnatal stages
Molecular signature of cadmium-mediated neurodevelopmental disorders in prenatal to postnatal stages. Sabiha Sultana Preety, et al. EXCLI J. 2025;24(NA). PMC12419453, F6

Mechanism of Cd exposure via breastmilk. Cd2+ is transported into the mammary gland via the Fe2+ and Mn2+ pathways. When the Fe2+ and Mn2+ of blood plasma bind with transferrin (Tf) separately [(a), (b)], Cd2+ is attached to Tf without replacing Fe2+ and Mn2+. These complexes are subsequently transferred onto the mammary gland with the help of the transferrin receptor (TfR). Thus, TfRs mediate the transportation of Cd2+ into the mammary gland. On the other hand, Cd2+ prevents Ca2+ from binding with CaT1, a Ca transporter, and instead binds itself with CaT1. In this way, CaT1 facilitates the transportation of Cd2+ in the mammary gland. Finally, Cd2+ is transferred to neonates via breastmilk
